IGFBP7
Organism: Homo sapiens
Protein name: Insulin-like growth factor-binding protein 7

Receptors in cell-cell communication lists:
MPIG6B (Megakaryocyte and platelet inhibitory receptor G6b): listed by Cellinker (via LIANA), LIANA consensus, NicheNet v2
CD93 (Complement component C1q receptor): listed by ConnectomeDB2025; PMID 37333140
DCC (Netrin receptor DCC): listed by ICELLNET v2; Growth factor; PMID 32822567
IGDCC3 (Immunoglobulin superfamily DCC subclass member 3): listed by ICELLNET v2; Growth factor; PMID 32822567
IGDCC4 (Immunoglobulin superfamily DCC subclass member 4): listed by ICELLNET v2; Growth factor; PMID 32822567
IGF1R (Insulin-like growth factor 1 receptor): listed by ConnectomeDB2025; PMID 23250396
IL6R (Interleukin-6 receptor subunit alpha): listed by ICELLNET v2; Cytokine; PMID 32822567
ISLR2 (Immunoglobulin superfamily containing leucine-rich repeat protein 2): listed by ICELLNET v2; Growth factor: Insulin family; PMID 32822567
LRP1 (Prolow-density lipoprotein receptor-related protein 1): listed by ConnectomeDB2025; PMID 36028175
NEO1 (Neogenin): listed by ICELLNET v2; Growth factor; PMID 32822567
PRTG (Protogenin): listed by ICELLNET v2; PMID 32822567